MNXR102706: Phosphatidylinositol 3-phosphate 4-kinase

Reaction: 1-Phosphatidyl-1D-myo-inositol 3-phosphate (Homo sapiens) (MNXM1103806) + ATP (MNXM3) = Phosphatidylinositol-3,4-bisphosphate (Homo sapiens) (MNXM1104261) + H(+) (MNXM1) + ADP (MNXM40333)
Mass and charge balanced.
Compounds:
- 1-Phosphatidyl-1D-myo-inositol 3-phosphate (Homo sapiens) (MNXM1103806; biggM:pail3p_hs), C11H15O16P2*2, charge -3, SMILES [*]C(=O)OC[C@H](COP(=O)([O-])O[C@@H]1[C@H](O)[C@H](OP(=O)([O-])[O-])[C@@H](O)[C@H](O)[C@H]1O)OC([*])=O
- ATP (MNXM3; chebi:30616), C10H12N5O13P3, charge -4, SMILES NC1=NC=NC2=C1N=CN2[C@@H]1O[C@H](COP(=O)([O-])OP(=O)([O-])OP(=O)([O-])[O-])[C@@H](O)[C@H]1O
- Phosphatidylinositol-3,4-bisphosphate (Homo sapiens) (MNXM1104261; biggM:pail34p_hs), C11H14O19P3*2, charge -5, SMILES [*]C(=O)OC[C@H](COP(=O)([O-])O[C@H]1[C@H](O)[C@@H](O)[C@H](OP(=O)([O-])[O-])[C@@H](OP(=O)([O-])[O-])[C@H]1O)OC([*])=O
- H(+) (MNXM1; mnx:PROTON), H, charge 1, SMILES [H+]
- ADP (MNXM40333; chebi:456216), C10H12N5O10P2, charge -3, SMILES NC1=NC=NC2=C1N=CN2[C@@H]1O[C@H](COP(=O)([O-])OP(=O)([O-])[O-])[C@@H](O)[C@H]1O

The same reaction in each source database:
- BiGG PI3P4K (Phosphatidylinositol 3-phosphate 4-kinase): ADP C10H12N5O10P2 + H+ + Phosphatidylinositol-3,4-bisphosphate (Homo sapiens) = ATP C10H12N5O13P3 + 1-Phosphatidyl-1D-myo-inositol 3-phosphate (Homo sapiens)
- BiGG PI3P4Kn (Phosphatidylinositol 3-phosphate 4-kinase, nuclear): ADP C10H12N5O10P2 + H+ + Phosphatidylinositol-3,4-bisphosphate (Homo sapiens) = ATP C10H12N5O13P3 + 1-Phosphatidyl-1D-myo-inositol 3-phosphate (Homo sapiens)
